Transcription factor: Smad1 (SMAD family member 1)
Species: Mus musculus
Database: TRRUST v2
Content: regulatory links found by sentence-based text mining and checked by hand

Activated targets (14):
- Col1a1 (collagen, type I, alpha 1): PMID 14672939
- Runx1 (runt related transcription factor 1): PMID 17213321
- Runx2 (runt related transcription factor 2): PMID 14672939
- Id3 (inhibitor of DNA binding 3): PMID 18477564
- Ifi204 (interferon activated gene 204): PMID 15557274
- Tnfrsf11b (tumor necrosis factor receptor superfamily, member 11b (osteoprotegerin)): PMID 14672939
- Col2a1 (collagen, type II, alpha 1): PMID 12925604
- Nkx2-5 (NK2 homeobox 5): PMID 14662776
- Spp1 (secreted phosphoprotein 1): PMID 14672939
- Tbx20 (T-box 20): PMID 11812735, 20460370
- Bmp2 (bone morphogenetic protein 2): PMID 11585340
- Smad6 (SMAD family member 6): PMID 11585340, 17215250, 10692396
- Cdkn1a (cyclin dependent kinase inhibitor 1A): PMID 11466619
- Hhex (hematopoietically expressed homeobox): PMID 12270938

Targets, direction not stated (10):
- Tlx2 (T cell leukemia, homeobox 2): PMID 9748228
- Creld2 (cysteine-rich with EGF-like domains 2): PMID 24019898
- Id2 (inhibitor of DNA binding 2): PMID 22421219
- Ovol2 (ovo like zinc finger 2): PMID 23319585
- Hey1 (hairy/enhancer-of-split related with YRPW motif 1): PMID 14597575
- Dsg4 (desmoglein 4): PMID 18692037
- Tnfsf11 (tumor necrosis factor (ligand) superfamily, member 11): PMID 17967138
- Col4a2 (collagen, type IV, alpha 2): PMID 25995358
- Msx2 (msh homeobox 2): PMID 21471203
- Col4a1 (collagen, type IV, alpha 1): PMID 25995358
